# CCR6
Organism: Homo sapiens
Protein name: C-C chemokine receptor type 6

Ligands in cell-cell communication lists:
1. CCL20 (C-C motif chemokine 20): listed by Baccin 2019 (via LIANA), CellCall (via LIANA), CellChatDB (via LIANA), CellChatDB v2, CellPhoneDB (via LIANA), CellPhoneDB v5, CellTalkDB, Cellinker (via LIANA), ConnectomeDB2025, Guide to Pharmacology (via LIANA), HPMR (via LIANA), ICELLNET (via LIANA), ICELLNET v2, Kirouac 2010 (via LIANA), LIANA consensus, LRdb, NicheNet v1, NicheNet v2, OmniPath ligrecextra, Pavlicev 2017, Qiao 2014, Ramilowski 2015, connectomeDB2020, iTALK; CCL signalling; secreted signaling; KEGG: hsa04060; Signaling by Chemokines; ligand-receptor; Chemokine: CC; secreted ligand; literature supported; stimulation; cytokine; PMID 24218476, 22633458, 12964882, 9169459, 9294137, 12081481, 9223454, 10521347, 10699158, 10488147, 10498628, 11035086, 32541785
2. DEFB4A (Defensin beta 4A): listed by CellTalkDB, ConnectomeDB2025, ICELLNET v2, LRdb, NicheNet v1, NicheNet v2, OmniPath ligrecextra, Pavlicev 2017, Ramilowski 2015, connectomeDB2020, iTALK; Chemokine; secreted ligand; literature supported; stimulation; PMID 10521347, 20483750, 20068036, 11714836, 25122636, 26198319, 25585877
3. DEFB1 (Beta-defensin 1): listed by CellTalkDB, ConnectomeDB2025, ICELLNET v2, LIANA consensus, LRdb, NicheNet v2, OmniPath ligrecextra, Ramilowski 2015, connectomeDB2020, iTALK; Chemokine; secreted ligand; literature supported; PMID 10521347, 12149255, 20068036, 25122636, 25585877
4. DEFB4B: listed by CellTalkDB, ConnectomeDB2025, Guide to Pharmacology (via LIANA), ICELLNET v2, LIANA consensus, NicheNet v1, NicheNet v2, Ramilowski 2015, connectomeDB2020, iTALK; Chemokine; secreted ligand; literature supported; PMID 10521347, 20483750, 26198319
5. DEFB103B: listed by CellTalkDB, ConnectomeDB2025, ICELLNET v2, LRdb, NicheNet v2, OmniPath ligrecextra, Ramilowski 2015, connectomeDB2020, iTALK; Chemokine; secreted ligand; literature supported; PMID 20483750, 23390582, 11714836
6. DEFB103A (Beta-defensin 103): listed by CellTalkDB, ConnectomeDB2025, ICELLNET v2, LIANA consensus, LRdb, Ramilowski 2015, connectomeDB2020, iTALK; Chemokine; secreted ligand; literature supported; PMID 20483750, 23390582, 11714836
7. TNFSF10 (Tumor necrosis factor ligand superfamily member 10): listed by Cellinker (via LIANA), LIANA consensus
8. AGT (Angiotensinogen): listed by NicheNet v1; predicted
9. ANXA1 (Annexin A1): listed by NicheNet v1; predicted
10. APLN (Apelin): listed by NicheNet v1; predicted
11. APP (Amyloid-beta precursor protein): listed by NicheNet v1; predicted
12. C3 (Complement C3): listed by NicheNet v1; predicted
13. C5 (Complement C5): listed by NicheNet v1; predicted
14. CCL19 (C-C motif chemokine 19): listed by NicheNet v1; predicted
15. CCL20 (MIP-3alpha / Exodus-1): listed by Kirouac 2010
16. CCL21 (C-C motif chemokine 21): listed by NicheNet v1; predicted
17. CCL25 (C-C motif chemokine 25): listed by NicheNet v1; predicted
18. CCL27 (C-C motif chemokine 27): listed by NicheNet v1; predicted
19. CCL28 (C-C motif chemokine 28): listed by NicheNet v1; predicted
20. CCL5 (C-C motif chemokine 5): listed by NicheNet v1; predicted
21. CORT (Cortistatin): listed by NicheNet v1; predicted
22. CXCL10 (C-X-C motif chemokine 10): listed by NicheNet v1; predicted
23. CXCL11 (C-X-C motif chemokine 11): listed by NicheNet v1; predicted
24. CXCL12 (Stromal cell-derived factor 1): listed by NicheNet v1; predicted
25. CXCL13 (C-X-C motif chemokine 13): listed by NicheNet v1; predicted
26. CXCL16 (C-X-C motif chemokine 16): listed by NicheNet v1; predicted
27. CXCL2 (C-X-C motif chemokine 2): listed by NicheNet v1; predicted
28. CXCL3 (C-X-C motif chemokine 3): listed by NicheNet v1; predicted
29. CXCL5 (C-X-C motif chemokine 5): listed by NicheNet v1; predicted
30. CXCL6 (C-X-C motif chemokine 6): listed by NicheNet v1; predicted
31. CXCL9 (C-X-C motif chemokine 9): listed by NicheNet v1; predicted
32. GAL (Galanin peptides): listed by NicheNet v1; predicted
33. HEBP1 (Heme-binding protein 1): listed by NicheNet v1; predicted
34. INSL5 (Insulin-like peptide INSL5): listed by NicheNet v1; predicted
35. KNG1 (Kininogen-1): listed by NicheNet v1; predicted
36. NMS (Neuromedin-S): listed by NicheNet v1; predicted
37. NMU (Neuromedin-U): listed by NicheNet v1; predicted
38. NPB (Neuropeptide B): listed by NicheNet v1; predicted
39. NPW (Neuropeptide W): listed by NicheNet v1; predicted
40. NPY (Pro-neuropeptide Y): listed by NicheNet v1; predicted
41. PDYN (Proenkephalin-B): listed by NicheNet v1; predicted
42. PENK (Proenkephalin-A): listed by NicheNet v1; predicted
43. PF4 (Platelet factor 4): listed by NicheNet v1; predicted
44. PMCH (Pro-MCH): listed by NicheNet v1; predicted
45. PNOC (Prepronociceptin): listed by NicheNet v1; predicted
46. POMC (Pro-opiomelanocortin): listed by NicheNet v1; predicted
47. PPBP (Platelet basic protein): listed by NicheNet v1; predicted
48. PPY (Pancreatic polypeptide prohormone): listed by NicheNet v1; predicted
49. PYY (Peptide YY): listed by NicheNet v1; predicted
50. RLN3 (Relaxin-3): listed by NicheNet v1; predicted
51. SAA1 (Serum amyloid A-1 protein): listed by NicheNet v1; predicted
52. SST (Somatostatin): listed by NicheNet v1; predicted